# AVASCULAR NECROSIS OF FEMORAL HEAD, PRIMARY, 2
Organism: Homo sapiens
Source: DisGeNet, disease

Members (2):
1. COL2A1, TRPV4